Regulon: L10_leader regulon
Species: Bacillus cereus ATCC 14579
Database: RegPrecise 3
Biological process: Ribosome biogenesis
Regulator family: RF00557
Regulog: L10_leader - Bacillales
Regulator type: RNA regulatory element
Size: 2 genes in 1 operons
Method: comparative genomics reconstruction; positions are relative to the first gene's start codon

Regulated operons:
- rplJ-rplL. Element: TGAATTTAATTAGTG... at -183 (score 78.6). Genes: rplJ (BC0119): 50S ribosomal protein L10; rplL (BC0120): LSU ribosomal protein L7/L12 (P1/P2).
